ST6GALNAC6 (Homo sapiens): relations recorded in HumanCyc
Pathway Commons derived these pairs by rule from the database's reactions. Any PMIDs belong to those reactions, and may not test the pair.

ST6GALNAC6 catalyses a step that follows the step catalysed by CMAS [PMID 35508452].
ST6GALNAC6 catalyses a step that precedes the step catalysed by CMPK1 [PMID 11912132, 35508452]; CMPK2 [PMID 35508452]; ST6GALNAC4 [PMID 11062056]; ST8SIA2.
ST6GALNAC6 controls production of alpha-N-acetylneuraminyl-2,3-beta-D-galactosyl-1,3-N-acetyl-D-galactosaminyl group.